Text mining of the figure suggests these Homo sapiens genes: TGFBR2, TGFBR1, TRPV4, TRPC6, TRPM7, TRPC3, COL1A1
Text mining of the figure suggests these Mus musculus genes: Tgfbr2, Tgfbr1, Trpv4, Trpc6, Trpm7, Trpc3, Col1a1

Caption: Mechanical activation of TRP channels permits Ca2+ entry from the extracellular space, increasing cytosolic [Ca2+]. Additionally, activation of the Gq/PLC/IP3pathway allows for IP3-mediated Ca2+ release from the ER, further increasing cytosolic [Ca2+]. This increase in cytosolic [Ca2+] activates calmodulin-dependent calcineurin phosphatase (CaM/CN) to dephosphorylate and permit nuclear translocation of NFAT and subsequent activation of the fibrotic gene program. While mitochondria can act to buffer increases in cytosolic [Ca2+] through the mitochondrial calcium uniporter complex (mtCU), the transcriptional upregulation of MICU1 alters mtCU gating, reducing mCa2+ uptake and reducing m[Ca2+]. As m[Ca2+] is an activator of numerous dehydrogenases and phosphatases within the mitochondria, this significantly reduces pyruvate oxidation and overall Krebs cycle flux. TGFβ – transforming growth factor beta; AngII – angiotensin II; ET-1 – endothelin 1; TGFBR1/2 – TGFβ receptor 1/2; TRPs – transient receptor potential channels; PLC – protein lipase C; PIP2 – phosphatidylinositol 4,5-bisphosphate; DAG – diacylglycerol; Pyr – pyruvate; PDH – pyruvate dehydrogenase; PDP – pyruvate dehydrogenase phosphatase; MICU1 – mitochondrial calcium uptake 1; NFAT – nuclear factor of activated T-cells; IDH – isocitrate dehydrogenase; ⍺KGDH - ⍺-ketoglutarate dehydrogenase; Col1a1 – collagen 1 type 1; Fn – fibronectin.
Paper: Myofibroblasts and Fibrosis-Mitochondrial and metabolic control of cellular differentiation. Andrew A. Gibb, et al. Circ Res. ;127(3):427-447. PMC7982967, F2
Pathway figure: Mechanistic actions of Ca2+ during myofibroblast differentiation
